# References for The PI4P/PS Counter Transporter (P/P-CT) Family (TC 2.D.1)

Chung, J., F. Torta, K. Masai, L. Lucast, H. Czapla, L.B. Tanner, P. Narayanaswamy, M.R. Wenk, F. Nakatsu, and P. De Camilli. (2015). INTRACELLULAR TRANSPORT. PI4P/phosphatidylserine countertransport at ORP5- and ORP8-mediated ER-plasma membrane contacts. Science 349: 428-432.
Du, X., J. Kumar, C. Ferguson, T.A. Schulz, Y.S. Ong, W. Hong, W.A. Prinz, R.G. Parton, A.J. Brown, and H. Yang. (2011). A role for oxysterol-binding protein-related protein 5 in endosomal cholesterol trafficking. J. Cell Biol. 192: 121-135.
Gehin, C., M.A. Lone, W. Lee, L. Capolupo, S. Ho, A.M. Adeyemi, E.H. Gerkes, A.P. Stegmann, E. López-Martín, E. Bermejo-Sánchez, B. Martínez-Delgado, C. Zweier, C. Kraus, B. Popp, V. Strehlow, D. Gräfe, I. Knerr, E.R. Jones, S. Zamuner, L.A. Abriata, V. Kunnathully, B.E. Moeller, A. Vocat, S. Rommelaere, J.P. Bocquete, E. Ruchti, G. Limoni, M. Van Campenhoudt, S. Bourgeat, P. Henklein, C. Gilissen, B.W. van Bon, R. Pfundt, M.H. Willemsen, J.H. Schieving, E. Leonardi, F. Soli, A. Murgia, H. Guo, Q. Zhang, K. Xia, C.R. Fagerberg, C.P. Beier, M.J. Larsen, I. Valenzuela, P. Fernández-Álvarez, S. Xiong, R. Śmigiel, V. López-González, L. Armengol, M. Morleo, A. Selicorni, A. Torella, M. Blyth, N.S. Cooper, V. Wilson, R. Oegema, Y. Herenger, A. Garde, A.L. Bruel, F. Tran Mau-Them, A.B. Maddocks, J.M. Bain, M.A. Bhat, G. Costain, P. Kannu, A. Marwaha, N.L. Champaigne, M.J. Friez, E.B. Richardson, V.K. Gowda, V.M. Srinivasan, Y. Gupta, T.Y. Lim, S. Sanna-Cherchi, B. Lemaitre, T. Yamaji, K. Hanada, J.E. Burke, A.M. Jakšić, B.D. McCabe, P. De Los Rios, T. Hornemann, G. D''Angelo, and V.A. Gennarino. (2023). CERT1 mutations perturb human development by disrupting sphingolipid homeostasis. J Clin Invest. [Epub: Ahead of Print]
Moser von Filseck, J., A. Čopič, V. Delfosse, S. Vanni, C.L. Jackson, W. Bourguet, and G. Drin. (2015). INTRACELLULAR TRANSPORT. Phosphatidylserine transport by ORP/Osh proteins is driven by phosphatidylinositol 4-phosphate. Science 349: 432-436.
Suchanek, M., R. Hynynen, G. Wohlfahrt, M. Lehto, M. Johansson, H. Saarinen, A. Radzikowska, C. Thiele, and V.M. Olkkonen. (2007). The mammalian oxysterol-binding protein-related proteins (ORPs) bind 25-hydroxycholesterol in an evolutionarily conserved pocket. Biochem. J. 405: 473-480.
Wu, Y., L. Min, P. Zhang, L. Zhang, Y. Xu, D. Li, M. Zheng, D. Pei, and Q. Wang. (2023). ORP5 promotes migration and invasion of cervical cancer cells by inhibiting endoplasmic reticulum stress. Cell Stress Chaperones. [Epub: Ahead of Print]